MNXR180138: Phosphomethylpyrimidine kinase

Reaction: ATP + hydroxymethylpyrimidine phosphate = ADP + 4-amino-5-hydroxymethyl-2-methylpyrimidine-pyrophosphate
Not balanced or not checked.
EC numbers: 2.7.4.7 (phosphooxymethylpyrimidine kinase)

The same reaction in each source database:
- ModelSEED rxn32320 (Phosphomethylpyrimidine kinase; rxn545_p): ATP + hydroxymethylpyrimidine phosphate = ADP + 4-amino-5-hydroxymethyl-2-methylpyrimidine-pyrophosphate
